Reaction: hydroxyacetone (MNXM1744) + H(+) (MNXM1) + O2 (MNXM735438) + NADPH (MNXM738702) = methylglyoxal (MNXM310) + NADP(+) (MNXM5) + 2 H2O (WATER)
Mass and charge balanced.
Compounds:
- hydroxyacetone (MNXM1744; chebi:27957), C3H6O2, charge 0, SMILES CC(=O)CO
- H(+) (MNXM1; mnx:PROTON), H, charge 1, SMILES [H+]
- O2 (MNXM735438; chebi:15379), O2, charge 0, SMILES O=O
- NADPH (MNXM738702; chebi:57783), C21H26N7O17P3, charge -4, SMILES NC(=O)C1=CN([C@@H]2O[C@H](COP(=O)([O-])OP(=O)([O-])OC[C@H]3O[C@@H](N4C=NC5=C4N=CN=C5N)[C@H](OP(=O)([O-])[O-])[C@@H]3O)[C@@H](O)[C@H]2O)C=CC1
- methylglyoxal (MNXM310; chebi:17158), C3H4O2, charge 0, SMILES CC(=O)C=O
- NADP(+) (MNXM5; chebi:58349), C21H25N7O17P3, charge -3, SMILES NC(=O)C1=CC=C[N+]([C@@H]2O[C@H](COP(=O)([O-])OP(=O)([O-])OC[C@H]3O[C@@H](N4C=NC5=C4N=CN=C5N)[C@H](OP(=O)([O-])[O-])[C@@H]3O)[C@@H](O)[C@H]2O)=C1
- H2O (WATER; mnx:WATER), H2O, charge 0, SMILES [H]O[H]

The same reaction in each source database:
- BiGG: 2 H2O H2O + Methylglyoxal + Nicotinamide adenine dinucleotide phosphate = Acetol cytosol + H+ + Nicotinamide adenine dinucleotide phosphate - reduced + O2 O2
- VMH: O2 + h + Nicotinamide adenine dinucleotide phosphate - reduced + hydroxyacetone => 2 Water + Nicotinamide adenine dinucleotide phosphate + methylglyoxal

Names: Acetol monooxygenase

Source identifiers: BiGG ACTLMO, VMH ACTLMO
MetaNetX MNXR95422
